Antagomirs
Mus musculus, Comparative Toxicogenomics Database, MeSH D000070416

Antagomirs results in decreased expression of mRNA:
- Mir483 (PMID 32062619)

Interactions in context:
- [Antagomirs results in decreased expression of MIR483 mRNA] which results in decreased expression of and results in decreased secretion of IL1B protein (PMID 32062619)
- [Antagomirs results in decreased expression of MIR483 mRNA] which results in decreased expression of IL1B mRNA (PMID 32062619)
- [Antagomirs results in decreased expression of MIR483 mRNA] which results in decreased expression of and results in decreased secretion of IL6 protein (PMID 32062619)
- [Antagomirs results in decreased expression of MIR483 mRNA] which results in decreased expression of IL6 mRNA (PMID 32062619)
